CLDN2
Type: protein
Organism: Homo sapiens
Identifier: P57739
Protein name: Claudin-2

Curated causal relations that act on it:
- CTNNB1 (Catenin beta-1) increases the expression of CLDN2 by transcriptional regulation (indirect).
  Evidence (PMID 14751232; Mus musculus, C57MG cell): Furthermore, claudin-2 promoter activity was found to be enhanced by the TCF-4/beta-catenin transcription complex.
- LEF1 (Lymphoid enhancer-binding factor 1) increases the expression of CLDN2 by transcriptional regulation (indirect).
  Evidence (PMID 14751232; Mus musculus, C57MG cell): Activity of the claudin-2 promoter was elevated in mouse mammary epithelial C57 cells expressing Wnt-1. LEF-1, a nuclear effector of the Wnt signaling pathway which is involved in the regulation of cell differentiation and polarization, was found to bind directly to the claudin-2 promoter as revealed by electrophoretic mobility shift assays. Expression of LEF-1 and beta-catenin both enhanced claudin-2 promoter activity.